Category: Entamoeba histolytica Infection
Organism: Homo sapiens
Source: DisGeNet, disease

Members (6):
1. IFNG, IL10, IL1B, IL2, IL5, IL6